Reaction: 3 Hydroxyphenylacetic acid [side 1] = 3 Hydroxyphenylacetic acid [side 2]
Mass and charge balanced. Transport between compartments.
Compounds:
- 3 Hydroxyphenylacetic acid (MNXM1363627; biggM:3hoxpac)

The same reaction in each source database:
- BiGG: 3 Hydroxyphenylacetic acid C8H8O3 [cytosol] = 3 Hydroxyphenylacetic acid C8H8O3 [periplasm]
- BiGG: 3 Hydroxyphenylacetic acid C8H8O3 [periplasm] = 3 Hydroxyphenylacetic acid C8H8O3 [extracellular]
- BiGG: 3 Hydroxyphenylacetic acid C8H8O3 [model boundary] = 3 Hydroxyphenylacetic acid C8H8O3 [extracellular]

Names: HPA permease; 3 hydroxyphenylacetic acid transport via diffusion extracellular to periplasm; 3 hydroxy phenylacetic acid exhcnage

Source identifiers: BiGG 3HPAtpp, BiGG 3hoxpactex, BiGG EX_3hoxpac_e
MetaNetX MNXR94986
